Oxidative Phosphorylation in Plasmodium knowlesi strain H
Subsystem of iAM_Pk459, a genome-scale metabolic model of Plasmodium knowlesi strain H. It holds 9 reactions and 28 genes.
The model file names no subsystems; reactions are grouped by the subsystem or pathway that their identifiers have in BiGG, VMH, KEGG or MetaCyc, so a group may be only a fragment of its pathway.

- ADP [mitochondria] + 4 H+ [cytosol] + Phosphate [mitochondria] -> ATP [mitochondria] + H2O [mitochondria] + 3 H+ [mitochondria]. ATP synthase (four protons for one ATP) (EC 3.6.3.14), encoded by PKNH_0403800 and PKNH_0101800 and PKNH_0104400 and PKNH_0945600 and PKNH_0804600 and PKNH_1455400 and PKNH_1410400 and PKNH_1411700 and PKNH_1424500.
- H+ + Nicotinamide adenine dinucleotide - reduced + Ubiquinone-8 -> Nicotinamide adenine dinucleotide + Ubiquinol-8 in the mitochondria. NADH:ubiquinone oxidoreductase Complex I, encoded by PKNH_0713000.
- H2O + Diphosphate -> H+ + 2 Phosphate in the chloroplast. Inorganic diphosphatase, encoded by PKNH_0825800 or (PKNH_1225000 or PKNH_1454900) or (PKNH_1225000 or PKNH_1454900).
- H2O + Diphosphate -> H+ + 2 Phosphate in the mitochondria. Inorganic diphosphatase (EC 3.6.1.1), encoded by PKNH_0825800 or (PKNH_1225000 or PKNH_1454900) or (PKNH_1225000 or PKNH_1454900).
- ATP + Phosphate <-> ADP + Diphosphate in the cytosol. Polyphosphate kinase, encoded by PKNH_1449600.
- ATP + Diphosphate <-> ADP + Inorganic triphosphate in the cytosol. Polyphosphate kinase, encoded by PKNH_1449600.
- 4 Ferrocytochrome C [mitochondria] + 8 H+ [mitochondria] + O2 [mitochondria] -> 4 Ferricytochrome c [mitochondria] + 2 H2O [mitochondria] + 4 H+ [cytosol]. Cytochromecoxidase,mitochondrialComplexIV (EC 1.9.3.1), encoded by PKNH_1327800 and PKNH_0726200 and PKNH_0726400 and PKNH_1109600 and PKNH_MIT01800 and PKNH_MIT01100 and PKNH_1245600 and PKNH_0810100.
- H+ + Nicotinamide adenine dinucleotide phosphate - reduced + Oxidized thioredoxin -> Nicotinamide adenine dinucleotide phosphate + Reduced thioredoxin in the cytosol. Thioredoxin reductase (NADPH) (EC 1.8.1.9, 1.6.4.5), encoded by (PKNH_0721800 or PKNH_1338200) and PKNH_1224600.
- Flavin adenine dinucleotide reduced + Fumarate -> Flavin adenine dinucleotide oxidized + Succinate in the mitochondria. Fumarate reductase (EC 1.3.5.1), encoded by PKNH_0619600 and PKNH_1432200 and PKNH_1139300.